GNB2 (Homo sapiens): relations recorded in Comparative Toxicogenomics Database
This database curates links between chemicals and genes. Its gene-to-gene pairs are inferred by rule, often only because both genes are linked to the same chemical, so the cited papers may not show a direct effect.

GNB2 has its expression controlled by FGF2 [PMID 37664457].
GNB2 has its state changed by AQP7 [PMID 11972053, 32406909]; AQP9 [PMID 11972053, 19341753, 32406909]; AS3MT [PMID 28537708, 32406909]; CTSL [PMID 23968587, 32406909]; GSTO1 [PMID 16930657, 32406909]; PNP [PMID 12928150, 19248796, 32406909]; SLCO1B1 [PMID 16479312, 32406909].
GNB2 is affected by 2,2',4,4'-Tetrabromodiphenyl ether [PMID 31675489]; 4-hydroxynon-2-enal [PMID 12419474]; 5-fluorouracil [PMID 16709241]; FR900359 [PMID 37730182]; Nor-9-carboxy-delta9-THC [PMID 30521419]; Selenium [PMID 19244175]; acetylsalicylic acid [PMID 15928584]; acrolein [PMID 32699268]; all-trans-retinoic acid [PMID 33167477]; alpha-pinene [PMID 32699268]; arsenite(3-) [PMID 32406909]; atrazine [PMID 22378314]; bisphenol A [PMID 31675489, 34186270, 37567409]; bisphenol F [PMID 34186270]; ethyl methanesulfonate [PMID 23649840]; gefitinib [PMID 16685379]; genistein [PMID 16705744]; hydrogen peroxide [PMID 12419474]; ivermectin [PMID 32959892]; nickel atom [PMID 25583101]; nickel sulfate [PMID 18651567]; ozone [PMID 32699268, 35430440]; paracetamol [PMID 29067470]; potassium dichromate [PMID 23718831]; sodium arsenite [PMID 12760830, 29319823].
GNB2 is affected by valproic acid [PMID 23179753, 25979313]; volatile organic compound [PMID 32699268]; zoledronic acid [PMID 28871336].
GNB2 is in a complex with G3BP1; GNG2 [PMID 25733868]; GNG3 [PMID 25733868]; GNGT1 [PMID 25733868].